Text mining of the figure suggests these Homo sapiens genes: SMO, PPY, PDC

Caption: Production of aromatic compounds via shikimate pathway in microbes. Red framed box indicates central metabolism, and green framed box indicates shikimate pathway. Compounds have industrial interest are highlighted in red color. Dashed arrows indicate multi-enzymatic synthesis. DHQ, 3-dehydroquinate; DHS, 3-dehydroshikimate; SHIK, shikimate; S3P, shikimate-3-phosphate; EPSP, 5-enolpyruvyl-shikimate 3-phosphate; CHA, chorismate; HPP, 4-hydroxy phenyl pyruvate; ANAT, anthranilate; PPA, prephenate; PPY, phenyl pyruvate; 4ABA, 4-aminobenzoic acid; SAA, salvianic acid A; 4HCA, p-hydroxy cinnamic acids; PLA, phenyl lactic acid; 4HPLA, 4-hydroxy phenyl lactic acid; 2-PE, phenyl ethanol; PAA, phenyl acetic acid; 4HPAA, 4-hydroxy phenyl acetic acid; 2,3-CHD, S,S-2,3-dihydroxy-2,3-dihydrobenzoic acid; 3,4-CHD S,S-3,4-dihydroxy-3,4-dihydrobenzoic acid; aroZ, 3-DHS dehydratase; aroY, PCA decarboxylase; catA, catechol 1,2-dioxygenase; feaB, phenylacetaldehyde dehydrogenase; tpl, Tyr phenol lyase from Pantoea agglomerans; tyrDC, tyramine decarboxylase gene from Lactobacillus brevis; pdc, 4HCA decarboxylase from L. plantarum; tyrB, tyrosine aminotransferase; hpaBC, an endogenous hydroxylase from E. coli; ldh, lactate dehydrogenase from L. pentosus; pal, Phe-ammonia lyase/Tyr-ammonia lyase from Rhodosporidium toruloides; kivD, phenylpyruvate decarboxylase tyrA, biofunctional chorismate mutase/prephenate dehydrogenase; entB, isochorismatase; entC, isochorismate synthase; melA, tyrosinase; fcs, p-coumaroyl-CoA synthetase; ech, p-coumaroyl-CoA hydratase/lyase; vdh, p-hydroxybenzaldehyde dehydrogenase; ipl, isochorismate pyruvate lyase; SMO, salicylate 1-monoxygenase; pheA, bifunctional chorismate mutase/prephenate dehydratase; tal, tyrosine ammonia lyase; Coum3H, 4-coumarate hydroxylase; ubiC, chorismate.
Paper: Metabolic Engineering of Pseudomonas putida KT2440 for the Production of para-Hydroxy Benzoic Acid. Shiqin Yu, et al. Front Bioeng Biotechnol. 2016;4:90. PMC5124731, Figure 1
Pathway figure: Production of aromatic compounds via shikimate pathway in microbes
